# 6-(2,6-Bis[N-acetyl-beta-D-glucosaminyl]-alpha-D-mannosyl)-beta-D-mannosyl-R
KEGG compound C05159

[Reactions]
UDP-N-acetyl-alpha-D-glucosamine + 6-(2-[N-Acetyl-beta-D-glucosaminyl]-alpha-D-mannosyl)-beta-D-mannosyl-R <=> UDP + 6-(2,6-Bis[N-acetyl-beta-D-glucosaminyl]-alpha-D-mannosyl)-beta-D-mannosyl-R (R04665, EC 2.4.1.155)
